# 2-epi-5-epi-valiolone:NAD+ 2,3-oxidoreductase
KEGG reaction R13233

## Equation
2-epi-5-epi-Valiolone + NAD+ <=> Demethylgadusol + NADH + H+

## Compounds
NAD+ (C00003, C21H28N7O14P2)
NADH (C00004, C21H29N7O14P2)
H+ (C00080, H)
2-epi-5-epi-Valiolone (C17691, C7H12O6)
Demethylgadusol (C22843, C7H10O6)

## Enzymes
2-epi-5-epi-valiolone dehydrogenase (EC 1.3.1.126)

## Cross-references
RHEA: 78170
